Pathway figure: Chromatin Immunoprecipitation and DNA Sequencing Identified a LIMS1/ILK Pathway Regulated by LMO1 in Neuroblastoma
Paper: Chromatin Immunoprecipitation and DNA Sequencing Identified a LIMS1/ILK Pathway Regulated by LMO1 in Neuroblastoma. NORIHISA SAEKI, et al. Cancer Genomics Proteomics. 2018 May-Jun;15(3):165-174. PMC5971008, F6
Candidate Homo sapiens genes, from OCR of the figure and alias matching: LMO1, CPD, LIMS1, RSU1, RLN2, ILK

Caption: . LMO1 regulates a LIMS1/ILK pathway. In this study, RLN2, RSU1 and LIMS1 genes are identified as LMO1’s regulatory targets. RSU1 and LIMS1 proteins act as a complex with ILK protein in focal adhesion, which is known to transduce several oncogenic signals. A cell proliferation inhibition effect of an ILK inhibitor Cpd22 is demonstrated in this study.
